3-hydroxyanthranilate adenylate (cpd46358) in ModelSEED biochemistry

formula C17H18N6O9P, charge -1, mass 481.338; SMILES Nc1c(O)cccc1C(=O)OP(=O)([O-])OC[C@H]1O[C@@H](n2cnc3c(N)ncnc32)[C@H](O)[C@@H]1O; InChIKey OXKYRLPWERFKRY-RVXWVPLUSA-M

MetaCyc CPD-25899

Consumed in:
- PPi + 3-hydroxyanthranilate adenylate => ATP + H+ + 3-Hydroxyanthranilate (rxn58394)
- Donor-H2 + 3-hydroxyanthranilate adenylate + 2-amino-6-hydroxy-1,4-benzoquinone <=> H2O + AMP + Acceptor + 4,6,8-trihydroxydibenzodiazepinone (rxn59690)